N(7)-methylguanine-tRNA biosynthesis in Parastagonospora nodorum (strain SN15 / ATCC MYA-4574 / FGSC 10173) (Glume blotch fungus) (Phaeosphaeria nodorum)

Class: tRNA modification

Member: tRNA (guanine-N(7)-)-methyltransferase, gene TRM8, UniProt Q0TZT0, EC 2.1.1.33
  guanosine(46) in tRNA + S-adenosyl-L-methionine = N(7)-methylguanosine(46) in tRNA + S-adenosyl-L-homocysteine [RHEA:42708]
  Location: Nucleus
  Function: Catalyzes the formation of N(7)-methylguanine at position 46 (m7G46) in tRNA.
  Evidence for the pathway: by sequence model
Member: tRNA (guanine-N(7)-)-methyltransferase non-catalytic subunit TRM82, gene TRM82, UniProt Q0TZA1
  Location: Nucleus
  Function: Required for the formation of N(7)-methylguanine at position 46 (m7G46) in tRNA. In the complex, it is required to stabilize and induce conformational changes of the catalytic subunit.
  Evidence for the pathway: by sequence model
